ZNF12 (Homo sapiens): relations recorded in Comparative Toxicogenomics Database

ZNF12 is affected by (-)-epigallocatechin 3-gallate [PMID 22079256]; Selenium [PMID 19244175]; Vitamin E [PMID 19244175]; acrolein [PMID 32699268]; alpha-pinene [PMID 32699268]; benzo[a]pyrene diol epoxide I [PMID 20018196]; cadmium dichloride [PMID 26472689]; copper(II) chloride [PMID 17211630]; copper(II) oxide [PMID 22077320]; copper(II) sulfate [PMID 19549813]; coumestrol [PMID 19167446]; dicrotophos [PMID 28302478]; doxorubicin [PMID 29803840]; formaldehyde [PMID 20655997]; ozone [PMID 32699268]; paracetamol [PMID 21420995]; potassium chromate [PMID 22079256]; sodium dodecyl sulfate [PMID 31734321]; temozolomide [PMID 31758290]; urethane [PMID 28818685]; valproic acid [PMID 23179753, 25979313, 27188386, 29154799]; volatile organic compound [PMID 32699268].